Reaction: (6Z,9Z,12Z,15Z)-octadecatetraenoyl-CoA (MNXM1103967) + a glycerolipid (MNXM55310) = (6Z,9Z,12Z,15Z)-octadecatetraenoyl-containing glycerolipid (MNXM146019) + CoA (MNXM727276)
Not balanced or not checked.

The same reaction in each source database:
- MetaCyc: stearidonoyl-CoA + a glycerolipid <= a [glycerolipid]-stearidonate + coenzyme A

Names: 1-acylglycerophosphocholine O-acyltransferase
EC numbers: 2.3.1.23 (1-acylglycerophosphocholine O-acyltransferase)
Source identifiers: MetaCyc RXN-16041
MetaNetX MNXR119795
